Organism: Pseudomonas aeruginosa PAO1
Location: Cytoplasmic
General function: regulation of RNA metabolic process
Specific function: ribonuclease inhibitor activity

Protein: probable methyltransferase (PA1772); also called menG